# HrcA regulon

Organism: Cupriavidus taiwanensis
Source: RegPrecise 3
Regulator type: Transcription factor
Regulation mode: repressor
Size: 3 genes in 2 operons
Method: comparative genomics reconstruction; positions are relative to the first gene's start codon

Regulated operons:
- groS-groL. Site: TTAGCACTCGTCAGGGGGGAGTGCTAA at -121 (score 7.7). Genes: groS (RALTA_A0685): Heat shock protein 60 family co-chaperone GroES; groL (RALTA_A0686): Heat shock protein 60 family chaperone GroEL.
- rpoH. Site: TTAGCACTCACCCGGCCAGAGTGCTAA at -108 (score 7.7). Genes: rpoH (RALTA_A0299): Heat shock response RNA polymerase sigma factor RpoH (Sigma 32).

Biological process: Heat shock response
Effector: Heat shock
Regulator family: HrcA
Regulator locus tag: RALTA_A1113
Regulog: HrcA - Ralstonia
